Isoquinoline alkaloid biosynthesis in Saccharomyces cerevisiae S288C
Subsystem of Smallbone2013 - Yeast metabolic model with linlog rate law (BioModels BIOMD0000000471), a genome-scale metabolic model of Saccharomyces cerevisiae S288C. It holds 1 reaction.
The model assigns no subsystems; reactions are grouped by the KEGG pathway of their KEGG reaction, so a group may be only a fragment of its pathway.

reaction | equation | compartment | EC | gene rule | PMID
tyrosine transaminase | 3-(4-hydroxyphenyl)pyruvate + L-glutamate ⇌ 2-oxoglutarate + L-tyrosine | cell | - | - | -